941 (SBML model, repository marinaEM/Hipathia_IFN1_Renin-Angiotensin_analysis)


Species
- NFKB:NFKBIA_complex_cell: symbol csa102; levels 0-1; hgnc 7797; refseq NM_020529; Ensembl ENSG00000100906; UniProt P25963 NFKBIA; GeneID 4792; hgnc NFKBIA; hgnc 9955; Ensembl ENSG00000173039
- MYD88:IRAK:TRAF_complex: symbol csa56; levels 0-1; GeneID 4615; Ensembl ENSG00000172936; UniProt Q99836 MYD88; hgnc MYD88; hgnc 7562; refseq NM_002468; hgnc 6112; UniProt P51617 IRAK1
- EIF2AK2:dsRNA_complex: symbol csa96; levels 0-1; hgnc 9437; EC 2.7.11.1; EC 2.7.10.2; hgnc EIF2AK2; UniProt P19525 EIF2AK2; refseq NM_002759; GeneID 5610; Ensembl ENSG00000055332
- TLR8:ssRNA_complex: symbol csa91; levels 0-1; refseq NM_016610; UniProt Q9NR97 TLR8; hgnc 15632; GeneID 51311; hgnc TLR8; Ensembl ENSG00000101916
- DDX58:dsRNA_complex: symbol csa92; levels 0-1; GeneID 23586; refseq NM_014314; Ensembl ENSG00000107201; EC 3.6.4.13; UniProt O95786 RIGI; hgnc 19102; hgnc DDX58
- MAVS:TRAF_complex: symbol csa32; levels 0-1; EC 2.3.2.27; GeneID 7189; Ensembl ENSG00000175104; UniProt Q9Y4K3 TRAF6; hgnc 12036; refseq NM_145803; hgnc TRAF6; hgnc TRAF5
- TANK:TRAF3:IKBKE_complex_cell: symbol csa89; levels 0-1; UniProt Q14164 IKBKE; GeneID 9641; hgnc 14552; EC 2.7.11.10; hgnc IKBKE; refseq NM_001193321; Ensembl ENSG00000263528; hgnc TRAF3
- JNK_complex: symbol csa94; levels 0-1; EC 2.7.11.24; refseq NM_001278547; Ensembl ENSG00000107643; hgnc MAPK8; UniProt P45983 MAPK8; hgnc 6881; GeneID 5599; hgnc MAPK9
- TLR3:dsRNA_complex: symbol csa88; levels 0-1; UniProt O15455 TLR3; Ensembl ENSG00000164342; refseq NM_003265; GeneID 7098; hgnc TLR3; hgnc 11849
- NFKB:NFKBIA_complex_cell: symbol csa100; levels 0-1; hgnc 9955; Ensembl ENSG00000173039; GeneID 5970; refseq NM_021975; hgnc RELA; UniProt Q04206 RELA; hgnc 7797; refseq NM_020529
- MAVS:TRADD_complex: symbol csa86; levels 0-1; UniProt Q7Z434 MAVS; hgnc MAVS; Ensembl ENSG00000088888; GeneID 57506; hgnc 29233; refseq NM_020746; GeneID 8717; Ensembl ENSG00000102871
- TANK:TRAF3:IKBKE_complex_cell: symbol csa83; levels 0-1; GeneID 10010; Ensembl ENSG00000136560; refseq NM_133484; UniProt Q92844 TANK; hgnc 11562; hgnc TANK; UniProt Q14164 IKBKE; GeneID 9641
- TANK:TRAF3:IKBKE_complex_cell: symbol csa82; levels 0-1; GeneID 10010; Ensembl ENSG00000136560; refseq NM_133484; UniProt Q92844 TANK; hgnc 11562; hgnc TANK; UniProt Q14164 IKBKE; GeneID 9641
- TLR7:ssRNA_complex: symbol csa90; levels 0-1; UniProt Q9NYK1 TLR7; hgnc 15631; refseq NM_016562; hgnc TLR7; Ensembl ENSG00000196664; GeneID 51284
- NFKB_complex: symbol csa103; levels 0-1; hgnc 9955; Ensembl ENSG00000173039; GeneID 5970; refseq NM_021975; hgnc RELA; UniProt Q04206 RELA; GeneID 4790; Ensembl ENSG00000109320
- AP1_complex: symbol csa104; levels 0-1; GeneID 3725; hgnc 6204; UniProt P05412 JUN; hgnc JUN; Ensembl ENSG00000177606; refseq NM_002228; hgnc 3796; Ensembl ENSG00000170345
- IKK_space_Complex_complex_cell: symbol csa99; levels 0-1; hgnc CHUK; refseq NM_001278; EC 2.7.11.10; Ensembl ENSG00000213341; hgnc 1974; UniProt O15111 CHUK; GeneID 1147; hgnc 5960
- IFIH1:dsRNA_complex: symbol csa93; levels 0-1; hgnc 18873; GeneID 64135; refseq NM_022168; Ensembl ENSG00000115267; UniProt Q9BYX4 IFIH1; EC 3.6.4.13; hgnc IFIH1
- RIPK1:FADD_complex: symbol csa84; levels 0-1; hgnc 10019; hgnc RIPK1; Ensembl ENSG00000137275; EC 2.7.11.1; UniProt Q13546 RIPK1; refseq NM_003804; GeneID 8737; hgnc 3573
- ubiquitin-proteasome_space_complex_complex: symbol csa87; levels 0-1; fixed
- TICAM1:TRAF3:TRAF6_complex: symbol csa9; levels 0-1; hgnc TICAM1; UniProt Q8IUC6 TICAM1; Ensembl ENSG00000127666; hgnc 18348; refseq NM_014261; GeneID 148022; EC 2.3.2.27; GeneID 7189
- IKK_space_Complex_complex_cell: symbol csa75; levels 0-1; hgnc 5960; Ensembl ENSG00000104365; EC 2.7.11.10; EC 2.7.11.1; hgnc IKBKB; UniProt O14920 IKBKB; GeneID 3551; refseq NM_001190720
- Orf9: symbol sa362; levels 0-1; fixed; GeneID 1489679; UniProt P59636
- CHUK: symbol sa485; levels 0-1; fixed; hgnc CHUK; refseq NM_001278; EC 2.7.11.10; Ensembl ENSG00000213341; hgnc 1974; UniProt O15111 CHUK; GeneID 1147
- IRF3: symbol sa348; levels 0-1; fixed; hgnc 6118; UniProt Q14653 IRF3; Ensembl ENSG00000126456; refseq NM_001571; hgnc IRF3; GeneID 3661
- TRADD: symbol sa400; levels 0-1; fixed; GeneID 8717; Ensembl ENSG00000102871; refseq NM_001323552; UniProt Q15628 TRADD; hgnc 12030; hgnc TRADD
- NFKBIA: symbol sa481; levels 0-1; fixed; hgnc 7797; refseq NM_020529; Ensembl ENSG00000100906; UniProt P25963 NFKBIA; GeneID 4792; hgnc NFKBIA
- IRF3_phosphorylated_nucleus: symbol sa157; levels 0-1; hgnc 6118; UniProt Q14653 IRF3; Ensembl ENSG00000126456; refseq NM_001571; hgnc IRF3; GeneID 3661
- dsRNA_rna_cell: symbol sa456; levels 0-1; fixed
- Nsp3: symbol sa363; levels 0-1; fixed; UniProt Nsp3
- IFIH1: symbol sa439; levels 0-1; fixed; hgnc 18873; GeneID 64135; refseq NM_022168; Ensembl ENSG00000115267; UniProt Q9BYX4 IFIH1; EC 3.6.4.13; hgnc IFIH1
- DDX58_ubiquitinated: symbol sa124; levels 0-1; GeneID 23586; refseq NM_014314; Ensembl ENSG00000107201; EC 3.6.4.13; UniProt O95786 RIGI; hgnc 19102; hgnc DDX58
- ITCH: symbol sa405; levels 0-1; UniProt Q96J02 ITCH; EC 2.3.2.26; hgnc ITCH; Ensembl ENSG00000078747; refseq NM_001257137; GeneID 83737; hgnc 13890
- IRAK4: symbol sa333; levels 0-1; fixed; UniProt Q9NWZ3 IRAK4; refseq NM_001114182; EC 2.7.11.1; GeneID 51135; hgnc 17967; hgnc IRAK4; Ensembl ENSG00000198001
- ssRNA_rna: symbol sa14; levels 0-1; fixed
- TRAF6: symbol sa422; levels 0-1; EC 2.3.2.27; GeneID 7189; Ensembl ENSG00000175104; UniProt Q9Y4K3 TRAF6; hgnc 12036; refseq NM_145803; hgnc TRAF6
- IRF3_phosphorylated_nucleus: symbol sa256; levels 0-1; hgnc 6118; UniProt Q14653 IRF3; Ensembl ENSG00000126456; refseq NM_001571; hgnc IRF3; GeneID 3661
- NFKBIA_phosphorylated: symbol sa475; levels 0-1; hgnc 7797; refseq NM_020529; Ensembl ENSG00000100906; UniProt P25963 NFKBIA; GeneID 4792; hgnc NFKBIA
- IKBKB: symbol sa486; levels 0-1; fixed; hgnc 5960; Ensembl ENSG00000104365; EC 2.7.11.10; EC 2.7.11.1; hgnc IKBKB; UniProt O14920 IKBKB; GeneID 3551; refseq NM_001190720
- TLR8: symbol sa429; levels 0-1; fixed; refseq NM_016610; UniProt Q9NR97 TLR8; hgnc 15632; GeneID 51311; hgnc TLR8; Ensembl ENSG00000101916
- IRF3_phosphorylated_cell: symbol sa156; levels 0-1; hgnc 6118; UniProt Q14653 IRF3; Ensembl ENSG00000126456; refseq NM_001571; hgnc IRF3; GeneID 3661
- MAP2K3_phosphorylated: symbol sa451; levels 0-1; GeneID 5606; EC 2.7.12.2; UniProt P46734 MAP2K3; hgnc 6843; refseq NM_145109; hgnc MAP2K3; Ensembl ENSG00000034152
- IRF7_phosphorylated: symbol sa255; levels 0-1; UniProt Q92985 IRF7; Ensembl ENSG00000185507; refseq NM_001572; hgnc IRF7; hgnc 6122; GeneID 3665
- M: symbol sa403; levels 0-1; fixed; UniProt M
- TANK: symbol sa492; levels 0-1; fixed; GeneID 10010; Ensembl ENSG00000136560; refseq NM_133484; UniProt Q92844 TANK; hgnc 11562; hgnc TANK
- IKBKE_cell: symbol sa118; levels 0-1; UniProt Q14164 IKBKE; GeneID 9641; hgnc 14552; EC 2.7.11.10; hgnc IKBKE; refseq NM_001193321; Ensembl ENSG00000263528
- CASP10: symbol sa389; levels 0-1; hgnc CASP10; refseq NM_032977; UniProt Q92851 CASP10; GeneID 843; EC 3.4.22.63; hgnc 1500; Ensembl ENSG00000003400
- RNF135: symbol sa123; levels 0-1; fixed; EC 2.3.2.27; UniProt Q8IUD6 RNF135; hgnc 21158; refseq NM_032322; hgnc RNF135; GeneID 84282; Ensembl ENSG00000181481
- TBK1_cell: symbol sa426; levels 0-1; fixed; hgnc TBK1; Ensembl ENSG00000183735; UniProt Q9UHD2 TBK1; EC 2.7.11.1; refseq NM_013254; hgnc 11584; GeneID 29110
- DDX58: symbol sa440; levels 0-1; fixed; GeneID 23586; refseq NM_014314; Ensembl ENSG00000107201; EC 3.6.4.13; UniProt O95786 RIGI; hgnc 19102; hgnc DDX58
- TBK1_cell: symbol sa154; levels 0-1; hgnc TBK1; Ensembl ENSG00000183735; UniProt Q9UHD2 TBK1; EC 2.7.11.1; refseq NM_013254; hgnc 11584; GeneID 29110
- Nsp15: symbol sa416; levels 0-1; fixed
- transcription_space_of_space_proinflammatory_space_proteins_phenotype: symbol sa480; levels 0-1
- dsRNA_rna_endosome: symbol sa6; levels 0-1; fixed
- TRAF2: symbol sa130; levels 0-1; fixed; EC 2.3.2.27; hgnc TRAF2; GeneID 7186; Ensembl ENSG00000127191; refseq NM_021138; UniProt Q12933 TRAF2; hgnc 12032
- MAP2K7_phosphorylated: symbol sa453; levels 0-1; EC 2.7.12.2; GeneID 5609; UniProt O14733 MAP2K7; Ensembl ENSG00000076984; hgnc 6847; refseq NM_001297555; hgnc MAP2K7
- RIPK1: symbol sa421; levels 0-1; fixed; hgnc 10019; hgnc RIPK1; Ensembl ENSG00000137275; EC 2.7.11.1; UniProt Q13546 RIPK1; refseq NM_003804; GeneID 8737
- MAVS: symbol sa128; levels 0-1; UniProt Q7Z434 MAVS; hgnc MAVS; Ensembl ENSG00000088888; GeneID 57506; hgnc 29233; refseq NM_020746
- N: symbol sa352; levels 0-1; fixed
- IRAK1: symbol sa80; levels 0-1; fixed; hgnc 6112; UniProt P51617 IRAK1; EC 2.7.11.1; Ensembl ENSG00000184216; refseq NM_001025242; hgnc IRAK1; GeneID 3654
- CASP8: symbol sa390; levels 0-1; hgnc 1509; hgnc CASP8; UniProt Q14790 CASP8; GeneID 841; EC 3.4.22.61; refseq NM_001228; Ensembl ENSG00000064012
- Orf3b: symbol sa356; levels 0-1; fixed; UniProt P59633; GeneID 1489670
- MAP3K7: symbol sa367; levels 0-1; UniProt O43318 MAP3K7; Ensembl ENSG00000135341; refseq NM_145331; hgnc 6859; GeneID 6885; hgnc MAP3K7; EC 2.7.11.25
- MAPK14_phosphorylated: symbol sa368; levels 0-1; EC 2.7.11.24; Ensembl ENSG00000112062; hgnc 6876; UniProt Q16539 MAPK14; hgnc MAPK14; GeneID 1432; refseq NM_001315
- TRAF3: symbol sa493; levels 0-1; fixed; hgnc TRAF3; Ensembl ENSG00000131323; EC 2.3.2.27; GeneID 7187; refseq NM_145725; UniProt Q13114 TRAF3; hgnc 12033
- IKBKE_cell: symbol sa427; levels 0-1; fixed; UniProt Q14164 IKBKE; GeneID 9641; hgnc 14552; EC 2.7.11.10; hgnc IKBKE; refseq NM_001193321; Ensembl ENSG00000263528
- TICAM1_cell: symbol sa418; levels 0-1; fixed; hgnc TICAM1; UniProt Q8IUC6 TICAM1; Ensembl ENSG00000127666; hgnc 18348; refseq NM_014261; GeneID 148022
- TICAM1_cell: symbol sa91; levels 0-1; hgnc TICAM1; UniProt Q8IUC6 TICAM1; Ensembl ENSG00000127666; hgnc 18348; refseq NM_014261; GeneID 148022
- Orf8: symbol sa355; levels 0-1; fixed
- TRAF6_ubiquitinated: symbol sa337; levels 0-1; EC 2.3.2.27; GeneID 7189; Ensembl ENSG00000175104; UniProt Q9Y4K3 TRAF6; hgnc 12036; refseq NM_145803; hgnc TRAF6
- TLR7: symbol sa430; levels 0-1; fixed; UniProt Q9NYK1 TLR7; hgnc 15631; refseq NM_016562; hgnc TLR7; Ensembl ENSG00000196664; GeneID 51284
- MAP2K6_phosphorylated: symbol sa450; levels 0-1; EC 2.7.12.2; Ensembl ENSG00000108984; GeneID 5608; UniProt P52564 MAP2K6; refseq NM_002758; hgnc 6846; hgnc MAP2K6
- RELA: symbol sa482; levels 0-1; fixed; hgnc 9955; Ensembl ENSG00000173039; GeneID 5970; refseq NM_021975; hgnc RELA; UniProt Q04206 RELA
- TRAF5: symbol sa131; levels 0-1; fixed; hgnc TRAF5; UniProt O00463 TRAF5; Ensembl ENSG00000082512; GeneID 7188; refseq NM_004619; hgnc 12035
- NFKB1: symbol sa483; levels 0-1; fixed; GeneID 4790; Ensembl ENSG00000109320; hgnc NFKB1; hgnc 7794; UniProt P19838 NFKB1; refseq NM_003998
- TRIM25: symbol sa122; levels 0-1; fixed; GeneID 7706; Ensembl ENSG00000121060; hgnc TRIM25; EC 2.3.2.27; hgnc 12932; UniProt Q14258 TRIM25; refseq NM_005082
- UBE2N: symbol sa331; levels 0-1; fixed; Ensembl ENSG00000177889; EC 2.3.2.23; hgnc UBE2N; GeneID 7334; refseq NM_003348; hgnc 12492; UniProt P61088 UBE2N
- MAP2K4_phosphorylated: symbol sa452; levels 0-1; EC 2.7.12.2; hgnc 6844; Ensembl ENSG00000065559; refseq NM_001281435; UniProt P45985 MAP2K4; hgnc MAP2K4; GeneID 6416
- MYD88: symbol sa77; levels 0-1; GeneID 4615; Ensembl ENSG00000172936; UniProt Q99836 MYD88; hgnc MYD88; hgnc 7562; refseq NM_002468
- EIF2AK2: symbol sa454; levels 0-1; fixed; hgnc 9437; EC 2.7.11.1; EC 2.7.10.2; hgnc EIF2AK2; UniProt P19525 EIF2AK2; refseq NM_002759; GeneID 5610; Ensembl ENSG00000055332
- IKBKG: symbol sa484; levels 0-1; fixed; hgnc 5961; Ensembl ENSG00000269335; hgnc IKBKG; refseq NM_003639; GeneID 8517; UniProt Q9Y6K9 IKBKG

Logical rules
- NFKB:NFKBIA_complex_cell (csa102): level 1 if csa100 = 1 and csa99 = 1; otherwise 0
   inputs: NFKB:NFKBIA_complex_cell (csa100) (activates), IKK_space_Complex_complex_cell (csa99) (activates)
   PMID 19366914
- MYD88:IRAK:TRAF_complex: level 1 if sa77 = 1 and sa80 = 1 and sa333 = 1 and sa422 = 1; otherwise 0
   inputs: MYD88 (activates), IRAK1 (activates), IRAK4 (activates), TRAF6 (activates)
   PMID 15383579
- EIF2AK2:dsRNA_complex: level 1 if sa456 = 1 and sa454 = 1 and sa416 = 0; otherwise 0
   inputs: dsRNA_rna_cell (activates), EIF2AK2 (activates), Nsp15 (inhibits)
   PMID 19366914, PMID 28484023
   Infection of macrophages with N15m1, which expresses an unstable nsp15, or N15m3, which expresses a catalysis-deficient nsp15, activated MDA5, PKR, and the OAS/RNase L system, resulting in an early, robust induction of type I IFN, PKR-mediated apoptosis, and RNA degradation.
- TLR8:ssRNA_complex: level 1 if sa429 = 1 and sa14 = 1; otherwise 0
   inputs: TLR8 (activates), ssRNA_rna (activates)
   PMID 19366914
- DDX58:dsRNA_complex: level 1 if sa440 = 1 and sa456 = 1 and sa403 = 0 and sa363 = 0; otherwise 0
   inputs: DDX58 (activates), dsRNA_rna_cell (activates), M (inhibits), Nsp3 (inhibits)
   PMID 31226023, PMID 20303872, PMID 19380580
   M protein potently antagonizes the activation of interferon-stimulated response element-dependent transcription by double-stranded RNA, RIG-I, MDA5, TBK1, IKKϵ, and virus-induced signaling adaptor (VISA)
- MAVS:TRAF_complex: level 1 if sa130 = 1 and sa131 = 1 and sa128 = 1 and sa422 = 1; otherwise 0
   inputs: TRAF2 (activates), TRAF5 (activates), MAVS (activates), TRAF6 (activates)
   PMID 25581309
- TANK:TRAF3:IKBKE_complex_cell (csa89): level 1 if sa493 = 1 and sa492 = 1 and sa427 = 1; otherwise 0
   inputs: TRAF3 (activates), TANK (activates), IKBKE_cell (sa427) (activates)
- JNK_complex: level 1 if sa453 = 1 or sa452 = 1; otherwise 0
   inputs: MAP2K7_phosphorylated (activates), MAP2K4_phosphorylated (activates)
   PMID 19366914
- TLR3:dsRNA_complex: level 1 if sa6 = 1; otherwise 0
   inputs: dsRNA_rna_endosome (activates)
   PMID 20303872
- NFKB:NFKBIA_complex_cell (csa100): level 1 if sa481 = 1 and sa482 = 1 and sa483 = 1; otherwise 0
   inputs: NFKBIA (activates), RELA (activates), NFKB1 (activates)
- MAVS:TRADD_complex: level 1 if sa128 = 1 and sa400 = 1; otherwise 0
   inputs: MAVS (activates), TRADD (activates)
   PMID 19366914
- TANK:TRAF3:IKBKE_complex_cell (csa83): level 1 if csa89 = 1 and csa9 = 1 and sa403 = 0; otherwise 0
   inputs: TANK:TRAF3:IKBKE_complex_cell (csa89) (activates), M (inhibits), TICAM1:TRAF3:TRAF6_complex (activates)
   PMID 19366914, PMID 19380580
   the expression of M protein prevents the formation of TRAF3·TANK·TBK1/IKKϵ complex and thereby inhibits TBK1/IKKϵ-dependent activation of IRF3/IRF7 transcription factors. (HEK293/TLR3 stable cell line)
- TANK:TRAF3:IKBKE_complex_cell (csa82): level 1 if csa86 = 1 and sa363 = 0 and sa403 = 0; otherwise 0
   inputs: MAVS:TRADD_complex (activates), Nsp3 (inhibits), M (inhibits)
   PMID 19366914, PMID 19380580, PMID 27164085
   SARS-CoV PLPro removed Lys63-linked ubiquitin chains of TRAF3 and TRAF6, but not Lys48-linked ubiquitin chains in un-treated and treated cells. the expression of M protein prevents the formation of TRAF3·TANK·TBK1/IKKϵ complex and thereby inhibits TBK1/IKKϵ-dependent activation of IRF3/IRF7 transcription factors. (HEK293/TLR3 stable cell line)
- TLR7:ssRNA_complex: level 1 if sa430 = 1 and sa14 = 1; otherwise 0
   inputs: TLR7 (activates), ssRNA_rna (activates)
   PMID 19366914
- NFKB_complex: level 1 if csa102 = 1 and sa352 = 1; otherwise 0
   inputs: NFKB:NFKBIA_complex_cell (csa102) (activates), N (activates)
   PMID 16143815
   "Our results showed that the SARS-CoV N protein can significantly activate NF-kappaB only in Vero E6 cells, which are susceptible to SARS-CoV infection, but not in Vero or HeLa cells. This suggests that NF-kappaB activation is cell-specific."
- AP1_complex: level 1 if sa368 = 1 or csa94 = 1; otherwise 0
   inputs: MAPK14_phosphorylated (activates), JNK_complex (activates)
   PMID 19366914
- IKK_space_Complex_complex_cell (csa99): level 1 if (sa337 = 1 or sa390 = 1 or sa389 = 1) and csa75 = 1 and sa403 = 0; otherwise 0
   inputs: IKK_space_Complex_complex_cell (csa75) (activates), TRAF6_ubiquitinated (activates), CASP8 (activates), CASP10 (activates), M (inhibits)
   PMID 20303872, PMID 19366914, PMID 694009, PMID 17705188
- IFIH1:dsRNA_complex: level 1 if sa439 = 1 and sa456 = 1 and sa403 = 0 and sa363 = 0 and sa416 = 0; otherwise 0
   inputs: IFIH1 (activates), dsRNA_rna_cell (activates), M (inhibits), Nsp3 (inhibits), Nsp15 (inhibits)
   PMID 31226023, PMID 28484023, PMID 19380580
   M protein potently antagonizes the activation of interferon-stimulated response element-dependent transcription by double-stranded RNA, RIG-I, MDA5, TBK1, IKKϵ, and virus-induced signaling adaptor (VISA) Infection of macrophages with N15m1, which expresses an unstable nsp15, or N15m3, which expresses a catalysis-deficient nsp15, activated MDA5, PKR, and the OAS/RNase L system, resulting in an early, robust induction of type I IFN, PKR-mediated apoptosis, and RNA degradation.
- RIPK1:FADD_complex: level 1 if csa86 = 1; otherwise 0
   inputs: MAVS:TRADD_complex (activates)
   PMID 19366914
- TICAM1:TRAF3:TRAF6_complex: level 1 if sa91 = 1 and sa422 = 1 and sa418 = 1; otherwise 0
   inputs: TICAM1_cell (sa91) (activates), TRAF6 (activates), TICAM1_cell (sa418) (activates)
   PMID 19366914
- IKK_space_Complex_complex_cell (csa75): level 1 if sa484 = 1 and sa485 = 1 and sa486 = 1; otherwise 0
   inputs: IKBKG (activates), CHUK (activates), IKBKB (activates)
- IRF3_phosphorylated_nucleus (sa157): level 1 if sa156 = 1; otherwise 0
   inputs: IRF3_phosphorylated_cell (activates)
   PMID 25581309
- DDX58_ubiquitinated: level 1 if (sa123 = 1 or sa122 = 1 or csa92 = 1) and sa352 = 0; otherwise 0
   inputs: RNF135 (activates), TRIM25 (activates), N (inhibits), DDX58:dsRNA_complex (activates)
   PMID 25581309, PMID 28148787
   the SARS-CoV N protein was found to bind to the SPRY domain of the tripartite motif protein 25 (TRIM25) E3 ubiquitin ligase, thereby interfering with the association between TRIM25 and retinoic acid-inducible gene I (RIG-I) and inhibiting TRIM25-mediated RIG-I ubiquitination and activation. (293T, HeLa, A549, Veros, and Calu-3 cell lines)
- ITCH: level 1 if sa362 = 1; otherwise 0
   inputs: Orf9 (activates)
   PMID 25135833
   ORF-9b targets the mitochondrial-associated adaptor molecule MAVS signalosome by usurping PCBP2 and the HECT domain E3 ligase AIP4 to trigger the degradation of MAVS, TRAF3, and TRAF 6. (A549 and HEK 293 cells)
- TRAF6: level 1 if sa337 = 1 and sa363 = 1; otherwise 0
   inputs: TRAF6_ubiquitinated (activates), Nsp3 (activates)
   PMID 27164085
   SARS-CoV PLPro removed Lys63-linked ubiquitin chains of TRAF3 and TRAF6, but not Lys48-linked ubiquitin chains in un-treated and treated cells.
- IRF3_phosphorylated_nucleus (sa256): level 1 if sa156 = 1; otherwise 0
   inputs: IRF3_phosphorylated_cell (activates)
   PMID 20303872
- NFKBIA_phosphorylated: level 1 if csa102 = 1 and sa352 = 1; otherwise 0
   inputs: NFKB:NFKBIA_complex_cell (csa102) (activates), N (activates)
   PMID 16143815
   "Our results showed that the SARS-CoV N protein can significantly activate NF-kappaB only in Vero E6 cells, which are susceptible to SARS-CoV infection, but not in Vero or HeLa cells. This suggests that NF-kappaB activation is cell-specific."
- IRF3_phosphorylated_cell: level 1 if sa348 = 1 and sa154 = 1 or sa348 = 1 and sa154 = 1 and sa356 = 0 and sa355 = 0 and sa363 = 0; otherwise 0
   inputs: IRF3 (activates), TBK1_cell (sa154) (activates), Orf3b (inhibits), Orf8 (inhibits), Nsp3 (inhibits)
   PMID 25581309, PMID 31226023, PMID 17761676
   PLpro interacts with IRF-3 and inhibits the phosphorylation and nuclear translocation of IRF-3, thereby disrupting the activation of type I IFN responses through either Toll-like receptor 3 or retinoic acid-inducible gene I/melanoma differentiation-associated gene 5 pathways. (in human lung/bronchial epithelial cells)
- MAP2K3_phosphorylated: level 1 if sa367 = 1; otherwise 0
   inputs: MAP3K7 (activates)
   PMID 19366914
- IRF7_phosphorylated: level 1 if sa118 = 1 or csa56 = 1; otherwise 0
   inputs: IKBKE_cell (sa118) (activates), MYD88:IRAK:TRAF_complex (activates)
   PMID 20303872
- IKBKE_cell (sa118): level 1 if sa427 = 1 and csa83 = 1 and sa363 = 0; otherwise 0
   inputs: IKBKE_cell (sa427) (activates), TANK:TRAF3:IKBKE_complex_cell (csa83) (activates), Nsp3 (inhibits)
   PMID 31226023, PMID 20303872
- CASP10: level 1 if csa84 = 1; otherwise 0
   inputs: RIPK1:FADD_complex (activates)
   PMID 20303872
- TBK1_cell (sa154): level 1 if sa426 = 1 and csa82 = 1 or sa426 = 1 and csa83 = 1; otherwise 0
   inputs: TBK1_cell (sa426) (activates), TANK:TRAF3:IKBKE_complex_cell (csa82) (activates), TANK:TRAF3:IKBKE_complex_cell (csa83) (activates)
   PMID 19366914, PMID 20303872
- transcription_space_of_space_proinflammatory_space_proteins_phenotype: level 1 if sa157 = 1 or sa256 = 1 or csa104 = 1 or csa103 = 1 or sa255 = 1; otherwise 0
   inputs: IRF3_phosphorylated_nucleus (sa157) (activates), IRF3_phosphorylated_nucleus (sa256) (activates), AP1_complex (activates), NFKB_complex (activates), IRF7_phosphorylated (activates)
- MAP2K7_phosphorylated: level 1 if sa367 = 1; otherwise 0
   inputs: MAP3K7 (activates)
   PMID 19366914
- MAVS: level 1 if sa124 = 1 or csa93 = 1; otherwise 0
   inputs: DDX58_ubiquitinated (activates), IFIH1:dsRNA_complex (activates)
   PMID 25581309
   CARD dependant self polymerization
- CASP8: level 1 if csa84 = 1; otherwise 0
   inputs: RIPK1:FADD_complex (activates)
   PMID 19366914
- MAP3K7: level 1 if sa337 = 1 or csa9 = 1; otherwise 0
   inputs: TRAF6_ubiquitinated (activates), TICAM1:TRAF3:TRAF6_complex (activates)
   PMID 19366914
- MAPK14_phosphorylated: level 1 if sa450 = 1 or sa451 = 1; otherwise 0
   inputs: MAP2K6_phosphorylated (activates), MAP2K3_phosphorylated (activates)
   PMID 19366914
- TICAM1_cell (sa91): level 1 if sa418 = 1 and csa88 = 1; otherwise 0
   inputs: TICAM1_cell (sa418) (activates), TLR3:dsRNA_complex (activates)
   PMID 20303872
- TRAF6_ubiquitinated: level 1 if sa422 = 1 and sa331 = 1 and csa56 = 1 and csa32 = 1; otherwise 0
   inputs: TRAF6 (activates), UBE2N (activates), MYD88:IRAK:TRAF_complex (activates), MAVS:TRAF_complex (activates)
   PMID 19366914
- MAP2K6_phosphorylated: level 1 if csa96 = 1 or sa367 = 1; otherwise 0
   inputs: EIF2AK2:dsRNA_complex (activates), MAP3K7 (activates)
   PMID 19366914
- MAP2K4_phosphorylated: level 1 if sa367 = 1; otherwise 0
   inputs: MAP3K7 (activates)
   PMID 19366914
- MYD88: level 1 if csa90 = 1 or csa91 = 1; otherwise 0
   inputs: TLR7:ssRNA_complex (activates), TLR8:ssRNA_complex (activates)
   PMID 19366914